Type: protein
Organism: Homo sapiens

Curated causal relations that act on it:
4,4'-sulfonyldiphenol (chemical) up-regulates the activity of [this protein] by chemical activation.
  Evidence (PMID 31995776; in vitro): This study investigated the endocrine-disrupting activity of BPA, BPF, and BPS alone or as a mixture and the agonistic and antagonistic activity of the BPs using an in vitro bioassay to detect ER-, AR-, and [this protein]-mediated activity.In our study, BPs showed [this protein] agonist activity only at the highest concentrations, and the mixture did not differ from the single BPs.

Monobutylphthalate (chemical) up-regulates the activity of [this protein] by chemical activation.
  Evidence (PMID 25081364; in vitro): BBP affected hepatocellular carcinoma progression through the [this protein] ([this protein]) and that benzyl butyl phthalate (BBP) stimulated [this protein] at the cell surface, which then interacted with G proteins and triggered a downstream signaling cascade. BBP activated [this protein] through a nongenomic action involving G-protein signaling rather than the classical genomic [this protein] action.

bisphenol A (chemical) up-regulates the activity of [this protein] by chemical activation.
  Evidence (PMID 31995776; in vitro): This study investigated the endocrine-disrupting activity of BPA, BPF, and BPS alone or as a mixture and the agonistic and antagonistic activity of the BPs using an in vitro bioassay to detect ER-, AR-, and [this protein]-mediated activity.In our study, BPs showed [this protein] agonist activity only at the highest concentrations, and the mixture did not differ from the single BPs.

bisphenol F (chemical) up-regulates the activity of [this protein] by chemical activation.
  Evidence (PMID 31995776; in vitro): This study investigated the endocrine-disrupting activity of BPA, BPF, and BPS alone or as a mixture and the agonistic and antagonistic activity of the BPs using an in vitro bioassay to detect ER-, AR-, and [this protein]-mediated activity.In our study, BPs showed [this protein] agonist activity only at the highest concentrations, and the mixture did not differ from the single BPs.

GSK3B (Glycogen synthase kinase-3 beta) up-regulates the activity of [this protein] by phosphorylation at Ser689 (SQEFPYKsEMDSMPY), Ser693 (PYKSEMDsMPYTQNF), Ser727 (PMGSFEPsPYPTTSS), Thr697 (EMDSMPYtQNFISCN), Ser436 (LRTKNGTsGKDSATT), Thr731 (FEPSPYPtTSSLEDF), Ser444 (GKDSATTsTLSKDSL), Ser440 (NGTSGKDsATTSTLS), Ser723 (ELDYPMGsFEPSPYP).
  Evidence (PMID 34198826; Homo sapiens, HeLa cell): A proposed model of GSK3β role on [this protein] function and degradation. [this protein] is phosphorylated by GSK3β in a p23-dependent manner in HeLa cells. This phosphorylation is required for optimal activation of the ligand-dependent [this protein] target gene transcription. After phosphorylation, [this protein] is K63-ubiquitinated and is targeted for the LC3-mediated selective autophagy. When the p23 content is compromised in HeLa cells, [this protein] is more prone to degradation via autophagy, bypassing the GSK3β phosphorylation of [this protein].

OSM (Oncostatin-M) increases the expression of [this protein] by transcriptional regulation (indirect).
  Evidence (PMID 24127753; Homo sapiens): The il-6-type cytokine oncostatin m induces [this protein] expression in a stat3-ependent manner in human hepg2 hepatoma cells.

resveratrol (chemical) down-regulates the activity of [this protein] by chemical inhibition.
  Evidence (PMID 9865727; in vitro): Resveratrol inhibits transcription of CYP1A1 in vitro by preventing activation of the [this protein] These data demonstrate that resveratrol inhibits CYP1A1 expression in vitro, and that it does this by preventing the binding of the [this protein] to promoter sequences that regulate CYP1A1 transcription.

PLK1 (Serine/threonine-protein kinase PLK1) down-regulates the activity of [this protein] by phosphorylation at Ser489 (ENNFFNEsMNECRNW).
  Evidence (PMID 37988371; in vitro): In this study, we demonstrate that PLK1 phosphorylates [this protein] at S489 in LUAD, leading to epithelial-mesenchymal transition (EMT) and metastatic events.

Regulated entity: AHR
Identifier: P35869
Protein name: Aryl hydrocarbon receptor